Cytochrome b (UniProt Q3S248, BMDBP01528)

Organism: Bos taurus
Type: enzyme
General function: Energy production and conversion
Specific function: Component of the ubiquinol-cytochrome c reductase complex (complex III or cytochrome b-c1 complex) that is part of the mitochondrial respiratory chain. The b-c1 complex mediates electron transfer from ubiquinol to cytochrome c. Contributes to the generation of a proton gradient across the mitochondrial membrane that is then used for ATP synthesis.

Associated metabolites:
Heme